Reaction: (20R)-17alpha,20-dihydroxycholesterol + 4 H(+) + 2 O2 + 4 a reduced  adrenodoxin = 4 an oxidized adrenodoxin + 17alpha-hydroxypregnenolone + 4-methylpentanal + 3 H2O
Mass and charge balanced.

The same reaction in each source database:
- KEGG: 17alpha,20alpha-Dihydroxycholesterol + 2 Oxygen + 4 H+ + 4 Reduced adrenal ferredoxin <=> 17alpha-Hydroxypregnenolone + 4-Methylpentanal + 3 H2O + 4 Oxidized adrenal ferredoxin

Names: 17alpha,20alpha-dihydroxycholesterol:oxygen oxidoreductase (side-chain-cleaving); cholesterol monooxygenase (side-chain-cleaving)
EC numbers: 1.14.15.6 (cholesterol monooxygenase (side-chain-cleaving))
Source identifiers: KEGG R04676
MetaNetX MNXR195385
